Organism: Burkholderia orbicola (strain MC0-3)

Member: Anhydro-N-acetylmuramic acid kinase, gene anmK (Bcenmc03_0649), UniProt B1JVU7, EC 2.7.1.170
  1,6-anhydro-N-acetyl-beta-muramate + ATP + H2O = N-acetyl-D-muramate 6-phosphate + ADP + H(+) [RHEA:24952]
  Function: Catalyzes the specific phosphorylation of 1,6-anhydro-N-acetylmuramic acid (anhMurNAc) with the simultaneous cleavage of the 1,6-anhydro ring, generating MurNAc-6-P. Is required for the utilization of anhMurNAc either imported from the medium or derived from its own cell wall murein, and thus plays a role in cell wall recycling.
  Evidence for the pathway: by sequence model

Pathway: 1,6-anhydro-N-acetylmuramate degradation (amino-sugar metabolism) in Burkholderia orbicola (strain MC0-3).
